Relations of Homo sapiens SPIN4 in Comparative Toxicogenomics Database, through Pathway Commons
Gene-to-gene relations here were derived automatically, often by joining two papers through a shared chemical. They need not mean that one gene acts on the other.

SPIN4 has its expression controlled by NOG [PMID 27188386].
SPIN4 is affected by (-)-demecolcine [PMID 23649840]; 17beta-estradiol [PMID 19167446]; 2-methylcholine [PMID 21179406]; Copper [PMID 20971185]; Enterolactone [PMID 19167446]; Lactic Acid [PMID 30851411]; N(alpha)-methyl-L-tryptophan [PMID 31054353]; Resveratrol [PMID 19167446]; Vincristine [PMID 23649840]; aflatoxin B1 [PMID 20106945]; all-trans-retinoic acid [PMID 33167477]; azathioprine [PMID 22623647]; benzo[a]pyrene [PMID 27901495, 32234424]; benzo[a]pyrene diol epoxide I [PMID 20382639]; bisphenol A [PMID 22574217, 29275510]; butanal [PMID 26079696]; calcitriol [PMID 21592394]; cobalt dichloride [PMID 22941251]; coumestrol [PMID 19167446]; crocidolite asbestos [PMID 29523930]; cyclosporin A [PMID 20106945, 25562108]; cytarabine [PMID 21198554]; dorsomorphin [PMID 27188386]; doxorubicin [PMID 29803840]; endosulfan [PMID 28108160].
SPIN4 is affected by ethyl methanesulfonate [PMID 23649840]; formaldehyde [PMID 23649840]; levonorgestrel [PMID 19074003]; methyl methanesulfonate [PMID 23649840]; mono(2-ethylhexyl) phthalate [PMID 36695872]; pentanal [PMID 26079696]; potassium chromate [PMID 22714537]; quercetin [PMID 21632981]; quinolin-8-ol [PMID 21632981]; resorcinol [PMID 22623647]; sodium arsenite [PMID 28595984, 34032870]; sunitinib [PMID 31533062]; testosterone [PMID 21592394]; testosterone undecanoate [PMID 19074003]; trichostatin A [PMID 26272509, 27188386]; urethane [PMID 28818685]; valproic acid [PMID 23179753, 25979313, 27188386, 29154799].